# Retaspimycin (USAN/INN)
KEGG drug D09375

[Properties]
Formula: C31H45N3O8
Exact mass: 587.3207
Mol weight: 587.70

[Efficacy]
Antineoplastic, Hsp 90 inhibitor

[Targets]
HSP90

[Pathways of the targets]
PI3K-Akt signaling pathway (hsa04151)
Estrogen signaling pathway (hsa04915)

[Classification]
Target-based classification of drugs > Not elsewhere classified > Genetic information processing > Chaperone and folding catalyst > HSP90

[Comment]
Geldanamycin derivative
Treatment of patients with metastatic and/or unresectable gastrointestinal stromal tumors (GIST), Treatment of patients with relapsed and/or refractory stage IIIb (with pleural or pericardial effusions) or IV NSCLC
Chemical structure group: DG01880

[Cross-references]
CAS: 857402-23-4
PubChem: 96026055
LigandBox: D09375
